MNXR132975: protein-glutamine gamma-glutamyltransferase

Reaction: Benzyloxycarbonyl-Gln-Val + N,N-dimethyl-1,4-phenylenediamine = NH4(+) + Protein N5-alkylglutamine
Not balanced or not checked.
Compounds:
- Benzyloxycarbonyl-Gln-Val (MNXM167195; sabiorkM:20821)
- N,N-dimethyl-1,4-phenylenediamine (MNXM3664; chebi:15783), C8H12N2, charge 0, SMILES CN(C)C1=CC=C(N)C=C1
- NH4(+) (MNXM729302; chebi:28938), H4N, charge 1, SMILES [H][N+]([H])([H])[H]
- Protein N5-alkylglutamine (MNXM732494; sabiorkM:6755), C6H8N3O3*3, charge 0, SMILES [*]NC(=O)CCC(NC([*])=O)C(=O)N[*]
EC numbers: 2.3.2.13 (protein-glutamine gamma-glutamyltransferase)

The same reaction in each source database:
- SABIO-RK 6830: N,N-Dimethyl-1,4-phenylenediamine + Benzyloxycarbonyl-Gln-Val = NH3 + Protein N5-alkylglutamine
